Organism: Synechococcus sp. (strain RCC307)

Member: 1,4-dihydroxy-2-naphthoyl-CoA hydrolase, gene SynRCC307_2256, UniProt A5GWA0, EC 3.1.2.28
  1,4-dihydroxy-2-naphthoyl-CoA + H2O = 1,4-dihydroxy-2-naphthoate + CoA + H(+) [RHEA:26309]
  Evidence for the pathway: by sequence model
Member: 2-succinyl-5-enolpyruvyl-6-hydroxy-3-cyclohexene-1-carboxylate synthase, gene menD (SynRCC307_1140), UniProt A5GT34, EC 2.2.1.9
  isochorismate + 2-oxoglutarate + H(+) = 5-enolpyruvoyl-6-hydroxy-2-succinyl-cyclohex-3-ene-1-carboxylate + CO2 [RHEA:25593]
  Cofactors: Mg(2+), Mn(2+), thiamine diphosphate
  Function: Catalyzes the thiamine diphosphate-dependent decarboxylation of 2-oxoglutarate and the subsequent addition of the resulting succinic semialdehyde-thiamine pyrophosphate anion to isochorismate to yield 2-succinyl-5-enolpyruvyl-6-hydroxy-3-cyclohexene-1-carboxylate (SEPHCHC).
  Evidence for the pathway: by sequence model

Pathway: phylloquinone biosynthesis (cofactor biosynthesis) in Synechococcus sp. (strain RCC307).
